EGFEM1P (Homo sapiens): relations recorded in Comparative Toxicogenomics Database

EGFEM1P is affected by aflatoxin B1 [PMID 30157460]; benzo[a]pyrene [PMID 30157460]; bisphenol F [PMID 31601247]; cytarabine [PMID 21198554]; fulvestrant [PMID 31601247]; perfluorohexanesulfonic acid [PMID 25812627]; perfluorononanoic acid [PMID 25812627]; perfluorooctanoic acid [PMID 25812627]; permethrin [PMID 37047231]; propanal [PMID 26079696]; sunitinib [PMID 31533062]; valproic acid [PMID 25979313].